Pheromone Signaling Pathway
Decomposition of overlapping protein complexes: A graph theoretical method for analyzing static and dynamic protein associations. Elena Zotenko, et al. Algorithms Mol Biol. 2006;1:7-7. PMC1481596, F4

Pheromone Signaling Pathway. The pheromone signaling pathway. (a) The network. (b) The Tree of Complexes representation. For the description of the elements of the tree see the text.

Text mining of the figure suggests these Homo sapiens genes: SFTPA2, ANK1, DDIT4
